# (S)-4-hydroxymandelate racemase
KEGG reaction R04161

[Equation]
(S)-4-Hydroxymandelate <=> (R)-4-Hydroxymandelate

[Compounds]
  (S)-4-Hydroxymandelate (C03198, C8H8O4)
  (R)-4-Hydroxymandelate (C05343, C8H8O4)

[Substrate-product pairs]
  (S)-4-Hydroxymandelate / (R)-4-Hydroxymandelate (RC00998)

[Pathways]
  Microbial metabolism in diverse environments (map01120)

[Enzymes]
  mandelate racemase (EC 5.1.2.2)

[Orthologs]
  mandelate racemase (mdlA, K01781)
